Text mining of the figure suggests these Homo sapiens genes: DLL1, DLL4, DLL3, ID1

Caption: CVD context-dependent regulation of endothelial Notch signaling in physiological and pathological setting. This schematic illustrates the dynamic integration of biomechanical and metabolic cues to yield distinct vascular outcomes. In physiological conditions characterized by laminar blood flow (A), endothelial Notch signaling is transiently activated and regulated through mechanosensitive cues with preferential DLL4-biased ligand engagement. This biased engagement promotes induction of MKP1 and Id1, setting forth a signaling cascade that suppresses p38 MAPK activity and disrupts p16INK4a regulation, as well as promote homeostatic transcriptional output that functions to maintain vascular barrier integrity and stability and enhance endothelial quiescence. Comparatively, pathological conditions (B) are associated with disturbed shear, metabolic, and inflammatory stress that preferentially favor mislocalized or sustained Notch activation through JAG1-biased ligand engagement. This shift prompts the reduction in MKP1 and Id1 expression, stabilization of p38 MAPK, p16INK4a induction, and reprogramming of transcriptional outputs to favor increased EndMT, vascular remodeling, and inflammation. This schematic is partially adapted from [10], with appropriate modifications to reflect endothelial Notch-specific signaling. The lowercase ‘x’ denotes the site of TACE-mediated proteolytic cleavage in the Notch signaling pathway. Figure created with Biorender.com
Paper: Integrating Inflammatory, Hemodynamic, and Metabolic Cues: Context-Dependent and Mechanosensitive Regulation of Endothelial Notch Signaling in Cardiovascular Disease. Genesis Aaliyah Campbell, et al. Cells. 2026 Apr;15(7). PMC13072051, F3
Pathway figure: CVD context-dependent regulation of endothelial Notch signaling in physiological and pathological setting
